RHEA:73627: GMP(in) + CTP(out) = GMP(out) + CTP(in)

Left side:
- GMP [guanosine 5'-monophosphate(2−)] (inside): CHEBI:58115; formula C10H12N5O8P, charge -2; SMILES Nc1nc2c(ncn2[C@@H]2O[C@H](COP(=O)([O-])[O-])[C@@H](O)[C@H]2O)c(=O)[nH]1
- CTP [CTP(4−)] (outside): CHEBI:37563; formula C9H12N3O14P3, charge -4; SMILES Nc1ccn([C@@H]2O[C@H](COP(=O)([O-])OP(=O)([O-])OP(=O)([O-])[O-])[C@@H](O)[C@H]2O)c(=O)n1
Right side:
- GMP [guanosine 5'-monophosphate(2−)] (outside): CHEBI:58115; formula C10H12N5O8P, charge -2; SMILES Nc1nc2c(ncn2[C@@H]2O[C@H](COP(=O)([O-])[O-])[C@@H](O)[C@H]2O)c(=O)[nH]1
- CTP [CTP(4−)] (inside): CHEBI:37563; formula C9H12N3O14P3, charge -4; SMILES Nc1ccn([C@@H]2O[C@H](COP(=O)([O-])OP(=O)([O-])OP(=O)([O-])[O-])[C@@H](O)[C@H]2O)c(=O)n1
Reaction SMILES (left to right): NC1=NC2=C(N=CN2[C@@H]2O[C@H](COP(=O)([O-])[O-])[C@@H](O)[C@H]2O)C(=O)N1.NC1=NC(=O)N([C@@H]2O[C@H](COP(=O)([O-])OP(=O)([O-])OP(=O)([O-])[O-])[C@@H](O)[C@H]2O)C=C1>>NC1=NC2=C(N=CN2[C@@H]2O[C@H](COP(=O)([O-])[O-])[C@@H](O)[C@H]2O)C(=O)N1.NC1=NC(=O)N([C@@H]2O[C@H](COP(=O)([O-])OP(=O)([O-])OP(=O)([O-])[O-])[C@@H](O)[C@H]2O)C=C1
Status: approved, transport across a membrane, chemically balanced.

Enzymes curated in Swiss-Prot (2 proteins, 2 organisms):
- Homo sapiens (Human): SLC25A36, Solute carrier family 25 member 36 (Q96CQ1; experimental; PMID:25320081)
- Mus musculus (Mouse): Slc25a36, Solute carrier family 25 member 36 (Q922G0; by similarity)

Literature: PMID:25320081
